Protein Synthesis: Lysine (SMP0111874, PW112932)

Organism: Homo sapiens
Category: Protein Pathway

Description:
Protein synthesis is an essential life process that builds the important large amino acid macromolecules that function as enzymes, antibodies, and cellular structural components. Although synthesis begins with the transcription of DNA into RNA, this pathway depicts the reactions that occur during translation. Transcribed messenger RNA (mRNA), which contains the genetic code to direct protein synthesis, is transported out of the nucleus and becomes bound to ribosomes in the cytoplasm or endoplasmic reticulum. The amino acids required to assemble polypeptide chains are delivered to the ribosomes using transfer RNA (tRNA). Each tRNA molecule has both a binding site for a specific amino acid and a three-nucleotide sequence called the anticodon that forms three complementary base pairs with an mRNA codon. Charging or loading the appropriate amino acid onto its tRNA is carried out by an aminoacyl-tRNA synthetase (aaRS or ARS), also called tRNA-ligase. This enzyme catalyzes the esterification of an amino acid to one of all its compatible tRNAs to form an aminoacyl-tRNA. Each of the twenty amino acids has a corresponding aa-tRNA made by a specific aminoacyl-tRNA synthetase. Ribosomes match the anticodons of the charged tRNA molecules with successive codons of the mRNA. After a match is found, the ribosome transfers the amino acid from the matching tRNA onto the growing peptide chain via a reaction termed peptide condensation, and the tRNAs, no longer carrying amino acids, are released.

Proteins:
60S ribosomal protein L10 (RPL10, P27635); 60S ribosomal protein L10a (RPL10A, P62906); 60S ribosomal protein L11 (RPL11, P62913); 60S ribosomal protein L12 (RPL12, P30050); 60S ribosomal protein L13 (RPL13, P26373); 60S ribosomal protein L13a (RPL13A, P40429); 60S ribosomal protein L14 (RPL14, P50914); 60S ribosomal protein L15 (RPL15, P61313); 60S ribosomal protein L17 (RPL17, P18621); 60S ribosomal protein L18 (RPL18, Q07020); 60S ribosomal protein L18a (RPL18A, Q02543); 60S ribosomal protein L19 (RPL19, P84098); 60S ribosomal protein L21 (RPL21, P46778); 60S ribosomal protein L23 (RPL23, P62829); 60S ribosomal protein L23a (RPL23A, P62750); 60S ribosomal protein L24 (RPL24, P83731); 60S ribosomal protein L26 (RPL26, P61254); 60S ribosomal protein L27 (RPL27, P61353); 60S ribosomal protein L27a (RPL27A, P46776); 60S ribosomal protein L28 (RPL28, P46779); 60S ribosomal protein L3 (RPL3, P39023); 60S ribosomal protein L30 (RPL30, P62888); 60S ribosomal protein L31 (RPL31, P62899); 60S ribosomal protein L32 (RPL32, P62910); Lysine--tRNA ligase (KARS1, Q15046); 60S ribosomal protein L34 (RPL34, P49207); 60S ribosomal protein L35 (RPL35, P42766); 60S ribosomal protein L41 (RPL41, P62945); 60S ribosomal protein L5 (RPL5, P46777); 60S ribosomal protein L6 (RPL6, Q02878); 60S ribosomal protein L35a (RPL35A, P18077); 60S ribosomal protein L36 (RPL36, Q9Y3U8); 60S ribosomal protein L36a (RPL36A, P83881); 60S ribosomal protein L37 (RPL37, P61927); 60S ribosomal protein L37a (RPL37A, P61513); 60S ribosomal protein L38 (RPL38, P63173); 60S ribosomal protein L39 (RPL39, P62891); 60S ribosomal protein L4 (RPL4, P36578); Ubiquitin-60S ribosomal protein L40 (UBA52, P62987); 60S ribosomal protein L7 (RPL7, P18124); 60S ribosomal protein L7a (RPL7A, P62424); 60S ribosomal protein L8 (RPL8, P62917); 60S ribosomal protein L9 (RPL9, P32969); 60S acidic ribosomal protein P0 (RPLP0, P05388); 60S acidic ribosomal protein P1 (RPLP1, P05386); 60S acidic ribosomal protein P2 (RPLP2, P05387); 40S ribosomal protein S13 (RPS13, P62277); 40S ribosomal protein S12 (RPS12, P25398); 40S ribosomal protein S11 (RPS11, P62280); 40S ribosomal protein S10 (RPS10, P46783); 40S ribosomal protein S30 (FAU, P62861); 40S ribosomal protein S16 (RPS16, P62249); 40S ribosomal protein S15a (RPS15A, P62244); 40S ribosomal protein S15 (RPS15, P62841); 40S ribosomal protein S14 (RPS14, P62263); 40S ribosomal protein S23 (RPS23, P62266); 40S ribosomal protein S27 (RPS27, P42677); 40S ribosomal protein S21 (RPS21, P63220); 40S ribosomal protein S20 (RPS20, P60866); 40S ribosomal protein S2 (RPS2, P15880); 40S ribosomal protein S19 (RPS19, P39019); 40S ribosomal protein S18 (RPS18, P62269); 40S ribosomal protein S17 (RPS17, P08708); 40S ribosomal protein S26 (RPS26, P62854); 40S ribosomal protein S25 (RPS25, P62851); 40S ribosomal protein S24 (RPS24, P62847); 40S ribosomal protein S6 (RPS6, P62753); 40S ribosomal protein S5 (RPS5, P46782); Receptor of activated protein C kinase 1 (RACK1, P63244); 40S ribosomal protein S4, X isoform (RPS4X, P62701); 40S ribosomal protein S3a (RPS3A, P61247); 40S ribosomal protein S3 (RPS3, P23396); 40S ribosomal protein S29 (RPS29, P62273); 40S ribosomal protein S28 (RPS28, P62857); 60S ribosomal protein L29 (RPL29, P47914); 60S ribosomal protein L22 (RPL22, P35268); 40S ribosomal protein S8 (RPS8, P62241); 40S ribosomal protein S7 (RPS7, P62081); 40S ribosomal protein SA (RPSA, P08865); 40S ribosomal protein S9 (RPS9, P46781)

Metabolites:
Adenosine monophosphate; Adenosine triphosphate; L-Lysine; Pyrophosphate

Steps:
1. L-Lysine + Adenosine triphosphate + tRNA(Lys) => Adenosine monophosphate + L-Lysyl-tRNA(Lys) + Pyrophosphate; catalyst: Lysine--tRNA ligase (KARS1); in Cytoplasm
2. Large 60S Ribosomal Subunit (Homo sapiens)_Small 40S Ribosomal Subunit (Homo sapiens)_mRNA (RPL28, RPL23, RPL37A, RPL10, RPLP2, RPL27, RPL30, RPL13, RPL36A, RPL17, RPLP0, RPL11, RPL29, RPL6, RPL23A, RPL12, RPL4, RPL41, RPL8, RPL19, RPL14, RPL35A, RPL10A, RPL13A, RPL38, RPL5, RPL7, RPL15, RPL3, RPLP1, RPL31, RPL34, RPL26, RPL18, RPL37, RPL9, RPL18A, RPL22, RPL36, RPL24, UBA52, RPL35, RPL32, RPL21, RPL7A, RPL27A, RPL39, RACK1, RPS6, RPS8, RPS20, RPS27, FAU, RPS11, RPS23, RPS29, RPS15A, RPS17, RPS26, RPS3, RPS14, RPS12, RPS19, RPSA, RPS24, RPS4X, RPS7, RPS16, RPS28, RPS15, RPS9, RPS10, RPS21, RPS13, RPS3A, RPS18, RPS5, RPS2, RPS25) + L-Lysyl-tRNA(Lys) => L-Lysyl-tRNA(Lys)_Large 60S Ribosomal Subunit (Homo sapiens)_Small 40S Ribosomal Subunit (Homo sapiens)_mRNA (RPL28, RPL23, RPL37A, RPL10, RPLP2, RPL27, RPL30, RPL13, RPL36A, RPL17, RPLP0, RPL11, RPL29, RPL6, RPL23A, RPL12, RPL4, RPL41, RPL8, RPL19, RPL14, RPL35A, RPL10A, RPL13A, RPL38, RPL5, RPL7, RPL15, RPL3, RPLP1, RPL31, RPL34, RPL26, RPL18, RPL37, RPL9, RPL18A, RPL22, RPL36, RPL24, UBA52, RPL35, RPL32, RPL21, RPL7A, RPL27A, RPL39, RACK1, RPS6, RPS8, RPS20, RPS27, FAU, RPS11, RPS23, RPS29, RPS15A, RPS17, RPS26, RPS3, RPS14, RPS12, RPS19, RPSA, RPS24, RPS4X, RPS7, RPS16, RPS28, RPS15, RPS9, RPS10, RPS21, RPS13, RPS3A, RPS18, RPS5, RPS2, RPS25); in Cytoplasm

Linked pathways:
Lysine Biosynthesis via L-Lysine

References:
PMID 23159739, PMID 12962325, PMID 8706699, PMID 15461802, PMID 14702039, PMID 10591208, PMID 8268230, PMID 11875025, PMID 7772601